UMP biosynthesis via salvage pathway in Streptococcus pneumoniae (strain ATCC BAA-255 / R6)

Class: Pyrimidine metabolism

Sub-pathway: UMP from uracil
Step 1 of 1: Uracil phosphoribosyltransferase, gene upp (spr0655), UniProt Q8DQI3, EC 2.4.2.9
  UMP + diphosphate = 5-phospho-alpha-D-ribose 1-diphosphate + uracil [RHEA:13017]
  Cofactors: Mg(2+)
  Regulation: Allosterically activated by GTP.
  Evidence for the pathway: by sequence model

Sub-pathway: UMP from uridine
Step 1 of 1: Uridine kinase, gene udk (spr1090), UniProt P67414, EC 2.7.1.48
  uridine + ATP = UMP + ADP + H(+) [RHEA:16825]
  cytidine + ATP = CMP + ADP + H(+) [RHEA:24674]
  Location: Cytoplasm
  Evidence for the pathway: by sequence model
